MNXR147267: monoacylglycerol acylhydrolase

Reaction: 1-Acylglycerol + H2O = Carboxylate + glycerol
Not balanced or not checked.
EC numbers: 3.1.1.79 (hormone-sensitive lipase)

The same reaction in each source database:
- KEGG R07293 (monoacylglycerol acylhydrolase): 1-Acylglycerol + H2O <=> Glycerol + Carboxylate
